# RETSAT, retinol saturase (all-trans-retinol 13,14-reductase) (Macaca mulatta)

Lipid-related gene in the LIPID MAPS Proteome Database (LMP014768). Gene ID 695058. UniProt F6R9J4.

Alternate names: all-trans-retinol 13,14-reductase;
Map Location: chromosome:13
KEGG pathways: Retinol metabolism